MAP3K9 (mitogen-activated protein kinase kinase kinase 9)
Signalling relations curated in SPIKE. Organism: Homo sapiens.

- Member of: MLKs (family)